Recon3D flux-consistent model: Folate metabolism
Organism: Homo sapiens
59 reactions and 15 genes.

- H2O + 10-Formyltetrahydrofolate-[Glu](7) => L-Glutamate + 10-Formyltetrahydrofolate-[Glu](6) in the extracellular space. Gamma-Glutamyl Hydrolase (10Fthf7Glu), Extracellular (EC 2.4.1.150), encoded by GGH. PMID 11375437, 2867095, 9614206. REMOVES EITHER ONE OR TWO GLUTAMYL RESIDUES WITH A REACTION (WILL ONLY REPRESENT 1) IT
- H2O + 10-Formyltetrahydrofolate-[Glu](6) => L-Glutamate + 10-Formyltetrahydrofolate-[Glu](5) in the extracellular space. Gamma-Glutamyl Hydrolase (10Fthf6Glu), Extracellular, encoded by GGH. PMID 11375437, 2867095, 9614206. REMOVES EITHER ONE OR TWO GLUTAMYL RESIDUES WITH A REACTION (WILL ONLY REPRESENT 1) IT
- 4 H2O + 10-Formyltetrahydrofolate-[Glu](5) => 4 L-Glutamate + 10-Formyltetrahydrofolate in the extracellular space. Gamma-Glutamyl Hydrolase (10Fthf5Glu), Extracellular, encoded by GGH. PMID 11375437, 2867095, 9614206. REMOVES EITHER ONE OR TWO GLUTAMYL RESIDUES WITH A REACTION (WILL ONLY REPRESENT 1) - last step from 5-glutamyl to monoglutamyl is in one step IT
- 10-Formyltetrahydrofolate-[Glu](7) + H2O => 10-Formyltetrahydrofolate-[Glu](6) + L-Glutamate in the lysosome. Gamma-Glutamyl Hydrolase (10Fthf7Glu), Lysosomal, encoded by GGH. PMID 11375437, 2867095, 9614206. REMOVES EITHER ONE OR TWO GLUTAMYL RESIDUES WITH A REACTION (WILL ONLY REPRESENT 1) IT
- 10-Formyltetrahydrofolate-[Glu](6) + H2O => 10-Formyltetrahydrofolate-[Glu](5) + L-Glutamate in the lysosome. Gamma-Glutamyl Hydrolase (10Fthf6Glu), Lysosomal, encoded by GGH. PMID 11375437, 2867095, 9614206. REMOVES EITHER ONE OR TWO GLUTAMYL RESIDUES WITH A REACTION (WILL ONLY REPRESENT 1) IT
- 10-Formyltetrahydrofolate-[Glu](5) + 4 H2O => 10-Formyltetrahydrofolate + 4 L-Glutamate in the lysosome. Gamma-Glutamyl Hydrolase (10Fthf5Glu), Lysosomal, encoded by GGH. PMID 11375437, 2867095, 9614206. REMOVES EITHER ONE OR TWO GLUTAMYL RESIDUES WITH A REACTION (WILL ONLY REPRESENT 1) - last step from 5-glutamyl to monoglutamyl is in one step IT
- H2O + Heptaglutamyl Folate (Dhf) => L-Glutamate + Hexaglutamyl Folate (Dhf) in the extracellular space. Gamma-Glutamyl Hydrolase (7Dhf), Extracellular, encoded by GGH. PMID 11375437, 2867095, 9614206. REMOVES EITHER ONE OR TWO GLUTAMYL RESIDUES WITH A REACTION (WILL ONLY REPRESENT 1) IT
- H2O + Hexaglutamyl Folate (Dhf) => L-Glutamate + Pentaglutamyl Folate (Dhf) in the extracellular space. Gamma-Glutamyl Hydrolase (6Dhf), Extracellular, encoded by GGH. PMID 11375437, 2867095, 9614206. REMOVES EITHER ONE OR TWO GLUTAMYL RESIDUES WITH A REACTION (WILL ONLY REPRESENT 1) IT
- 4 H2O + Pentaglutamyl Folate (Dhf) => 4 L-Glutamate + 7,8-Dihydrofolate in the extracellular space. Gamma-Glutamyl Hydrolase (5Dhf), Extracellular, encoded by GGH. PMID 11375437, 2867095, 9614206. REMOVES EITHER ONE OR TWO GLUTAMYL RESIDUES WITH A REACTION (WILL ONLY REPRESENT 1) - last step from 5-glutamyl to monoglutamyl is in one step IT
- H2O + Heptaglutamyl Folate (Dhf) => Hexaglutamyl Folate (Dhf) + L-Glutamate in the lysosome. Gamma-Glutamyl Hydrolase (7Dhf), Lysosomal, encoded by GGH. PMID 11375437, 2867095, 9614206. REMOVES EITHER ONE OR TWO GLUTAMYL RESIDUES WITH A REACTION (WILL ONLY REPRESENT 1) IT
- H2O + Hexaglutamyl Folate (Dhf) => Pentaglutamyl Folate (Dhf) + L-Glutamate in the lysosome. Gamma-Glutamyl Hydrolase (6Dhf), Lysosomal (EC 2.6.1.16), encoded by GGH. PMID 11375437, 2867095, 9614206. REMOVES EITHER ONE OR TWO GLUTAMYL RESIDUES WITH A REACTION (WILL ONLY REPRESENT 1) IT
- 4 H2O + Pentaglutamyl Folate (Dhf) => 7,8-Dihydrofolate + 4 L-Glutamate in the lysosome. Gamma-Glutamyl Hydrolase (5Dhf), Lysosomal, encoded by GGH. PMID 11375437, 2867095, 9614206. REMOVES EITHER ONE OR TWO GLUTAMYL RESIDUES WITH A REACTION (WILL ONLY REPRESENT 1) - last step from 5-glutamyl to monoglutamyl is in one step IT
- H2O + Heptaglutamyl Folate (Thf) => L-Glutamate + Hexaglutamyl Folate (Thf) in the extracellular space. Gamma-Glutamyl Hydrolase (7Thf), Extracellular, encoded by GGH. PMID 11375437, 2867095, 9614206. REMOVES EITHER ONE OR TWO GLUTAMYL RESIDUES WITH A REACTION (WILL ONLY REPRESENT 1) IT
- H2O + Hexaglutamyl Folate (Thf) => L-Glutamate + Pentaglutamyl Folate (Thf) in the extracellular space. Gamma-Glutamyl Hydrolase (6Thf), Extracellular (EC 1.1.1.271), encoded by GGH. PMID 11375437, 2867095, 9614206. REMOVES EITHER ONE OR TWO GLUTAMYL RESIDUES WITH A REACTION (WILL ONLY REPRESENT 1) IT
- 4 H2O + Pentaglutamyl Folate (Thf) => 4 L-Glutamate + 5,6,7,8-Tetrahydrofolate in the extracellular space. Gamma-Glutamyl Hydrolase (5Thf), Extracellular, encoded by GGH. PMID 11375437, 2867095, 9614206. REMOVES EITHER ONE OR TWO GLUTAMYL RESIDUES WITH A REACTION (WILL ONLY REPRESENT 1) - last step from 5-glutamyl to monoglutamyl is in one step IT
- H2O + Heptaglutamyl Folate (Thf) => Hexaglutamyl Folate (Thf) + L-Glutamate in the lysosome. Gamma-Glutamyl Hydrolase (7Thf), Lysosomal, encoded by GGH. PMID 11375437, 2867095, 9614206. REMOVES EITHER ONE OR TWO GLUTAMYL RESIDUES WITH A REACTION (WILL ONLY REPRESENT 1) IT
- H2O + Hexaglutamyl Folate (Thf) => Pentaglutamyl Folate (Thf) + L-Glutamate in the lysosome. Gamma-Glutamyl Hydrolase (6Thf), Lysosomal, encoded by GGH. PMID 11375437, 2867095, 9614206. REMOVES EITHER ONE OR TWO GLUTAMYL RESIDUES WITH A REACTION (WILL ONLY REPRESENT 1) IT
- 4 H2O + Pentaglutamyl Folate (Thf) => 4 L-Glutamate + 5,6,7,8-Tetrahydrofolate in the lysosome. Gamma-Glutamyl Hydrolase (5Thf), Lysosomal, encoded by GGH. PMID 11375437, 2867095, 9614206. REMOVES EITHER ONE OR TWO GLUTAMYL RESIDUES WITH A REACTION (WILL ONLY REPRESENT 1) - last step from 5-glutamyl to monoglutamyl is in one step IT
- NAD+ + 5,10-Methylenetetrahydrofolate <=> NADH + 5,10-Methenyltetrahydrofolate in the mitochondrion. Methylenetetrahydrofolate Dehydrogenase (NAD), Mitochondrial (EC 1.5.1.5), encoded by MTHFD2. PMID 8218174.
- H2O + 5,10-Methenyltetrahydrofolate <=> 10-Formyltetrahydrofolate + H+ in the mitochondrion. Methenyltetrahydrifikate Cyclohydrolase, Mitochondrial (EC 3.5.4.9), encoded by MTHFD1L or MTHFD2. PMID 12937168.
- 10-Formyltetrahydrofolate + 4 L-Glutamate + ATP => 10-Formyltetrahydrofolate-[Glu](5) + 3 H2O + H+ + ADP + Orthophosphate in the mitochondrion. Folylpolyglutamate Synthetase (10Fthf), Mitochondrial (EC 6.3.2.17), encoded by FPGS. PMID 10777604.
- 10-Formyltetrahydrofolate-[Glu](5) + L-Glutamate + ATP => 10-Formyltetrahydrofolate-[Glu](6) + H+ + ADP + Orthophosphate in the mitochondrion. Folylpolyglutamate Synthetase (10Fthf), Mitochondrial (EC 6.3.2.17), encoded by FPGS. PMID 10777604.
- 10-Formyltetrahydrofolate-[Glu](6) + L-Glutamate + ATP => 10-Formyltetrahydrofolate-[Glu](7) + H+ + ADP + Orthophosphate in the mitochondrion. Folylpolyglutamate Synthetase (10Fthf), Mitochondrial (EC 6.3.2.17), encoded by FPGS. PMID 10777604.
- NADP+ + 5,10-Methylenetetrahydrofolate <=> NADPH + 5,10-Methenyltetrahydrofolate in the mitochondrion. Methylenetetrahydrofolate Dehydrogenase (NADP), Mitochondrial (EC 1.5.1.5), encoded by MTHFD1L or MTHFD2 or MTHFD1. PMID 12937168, 8218174.
- H2O + 5,10-Methenyltetrahydrofolate => H+ + 5-Formyltetrahydrofolate in the mitochondrion. S-Aminomethyldihydrolipoylprotein: (6S)-Tetrahydrofolate Aminomethyltransferase (Ammonia-Forming) (EC 2.1.2.10), encoded by AMT. PMID 7916605.
- ATP + 5-Formyltetrahydrofolate => ADP + Orthophosphate + 5,10-Methenyltetrahydrofolate in the mitochondrion. 5-Formyltetrahydrofolate Cyclo-Ligase (ADP-Forming) (EC 6.3.3.2), encoded by MTHFS. PMID 12207015, 12764149, 8522195.
- NADPH + Folate => NADP+ + 7,8-Dihydrofolate in the mitochondrion. Dihydrofolate:NADP+ Oxidoreductase (EC 1.5.1.3), encoded by DHFR. PMID 15153070, 16171773, 1631094, 4396284, 6882460, 962851.
- 4 L-Glutamate + ATP + 7,8-Dihydrofolate => 3 H2O + H+ + ADP + Orthophosphate + Pentaglutamyl Folate (Dhf) in the mitochondrion. Folylpolyglutamate Synthetase (Dhf), Mitochondrial (EC 6.3.2.17), encoded by FPGS. PMID 10777604.
- L-Glutamate + ATP + Pentaglutamyl Folate (Dhf) => H+ + Hexaglutamyl Folate (Dhf) + ADP + Orthophosphate in the mitochondrion. Folylpolyglutamate Synthetase (Dhf), Mitochondrial (EC 6.3.2.17), encoded by FPGS. PMID 10777604.
- L-Glutamate + Hexaglutamyl Folate (Dhf) + ATP => H+ + Heptaglutamyl Folate (Dhf) + ADP + Orthophosphate in the mitochondrion. Folylpolyglutamate Synthetase (Dhf), Mitochondrial (EC 6.3.2.17), encoded by FPGS. PMID 10777604.
- H+ + NADPH + 7,8-Dihydrofolate => NADP+ + 5,6,7,8-Tetrahydrofolate in the mitochondrion. 5, 6, 7, 8-Tetrahydrofolate:NADP+ Oxidoreductase (EC 1.5.1.3), encoded by DHFR. PMID 15153070, 16171773, 1631094, 6882460, 962851.
- 4 L-Glutamate + ATP + 5,6,7,8-Tetrahydrofolate => 3 H2O + H+ + Pentaglutamyl Folate (Thf) + ADP + Orthophosphate in the mitochondrion. Folylpolyglutamate Synthetase, Mitochondrial (EC 6.3.2.17), encoded by FPGS. PMID 10777604.
- L-Glutamate + Pentaglutamyl Folate (Thf) + ATP => H+ + Hexaglutamyl Folate (Thf) + ADP + Orthophosphate in the mitochondrion. Folylpolyglutamate Synthetase, Mitochondrial (EC 6.3.2.17), encoded by FPGS. PMID 10777604.
- L-Glutamate + Hexaglutamyl Folate (Thf) + ATP => H+ + Heptaglutamyl Folate (Thf) + ADP + Orthophosphate in the mitochondrion. Folylpolyglutamate Synthetase, Mitochondrial (EC 6.3.2.17), encoded by FPGS. PMID 10777604.
- ATP + Formate + 5,6,7,8-Tetrahydrofolate => 10-Formyltetrahydrofolate + ADP + Orthophosphate in the mitochondrion. Formate-Tetrahydrofolate Ligase, Mitochondrial (EC 6.3.4.3), encoded by MTHFD1L or MTHFD1. PMID 12937168.
- ATP + 5-Formyltetrahydrofolate => ADP + Orthophosphate + 5,10-Methenyltetrahydrofolate in the cytosol. 5-Formethyltetrahydrofolate Cyclo-Ligase (EC 6.3.3.2), encoded by MTHFS. PMID 12764149.
- H2O + 5,10-Methenyltetrahydrofolate <=> 10-Formyltetrahydrofolate + H+ in the cytosol. Methenyltetrahydrofolate Cyclohydrolase (EC 3.5.4.9), encoded by MTHFD1 or MTHFD2P1 or MTHFD2L. PMID 2786332.
- 10-Formyltetrahydrofolate + H2O + NADP+ => H+ + NADPH + CO2 + 5,6,7,8-Tetrahydrofolate in the cytosol. Formyltetrahydrofolate Dehydrogenase (EC 1.5.1.6), encoded by ALDH1L1 or ALDH1L2. PMID 2733692.
- 6 ATP + 6 L-Glutamate + 5,6,7,8-Tetrahydrofolate => 6 H+ + 6 ADP + 6 Orthophosphate + Heptaglutamyl Folate (Thf) in the cytosol. Folylpolyglutamyl Synthetase (EC 6.3.2.17), encoded by FPGS. PMID 16859665, 2645826, 2695555, 7027025, 7142207.
- 6 H2O + Heptaglutamyl Folate (Thf) => 6 L-Glutamate + 5,6,7,8-Tetrahydrofolate in the cytosol. Gamma-Glutamyl Hydrolase (EC 3.4.19.9), encoded by GGH. PMID 12909365, 16859665.
- ATP + L-Glutamate + Pentaglutamyl Folate (Thf) => H+ + ADP + Orthophosphate + Hexaglutamyl Folate (Thf) in the cytosol. Folylpolyglutamate Synthetase (EC 6.3.2.17), encoded by FPGS. PMID 10777604.
- ATP + L-Glutamate + Hexaglutamyl Folate (Thf) => H+ + ADP + Orthophosphate + Heptaglutamyl Folate (Thf) in the cytosol. Folylpolyglutamate Synthetase (EC 6.3.2.17), encoded by FPGS. PMID 10777604.
- ATP + 4 L-Glutamate + 7,8-Dihydrofolate => 3 H2O + H+ + ADP + Orthophosphate + Pentaglutamyl Folate (Dhf) in the cytosol. Folylpolyglutamate Synthetase (Dhf) (EC 6.3.2.17), encoded by FPGS. PMID 10777604.
- ATP + L-Glutamate + Pentaglutamyl Folate (Dhf) => H+ + ADP + Orthophosphate + Hexaglutamyl Folate (Dhf) in the cytosol. Folylpolyglutamate Synthetase (Dhf) (EC 6.3.2.17), encoded by FPGS. PMID 10777604.
- ATP + L-Glutamate + Hexaglutamyl Folate (Dhf) => H+ + ADP + Orthophosphate + Heptaglutamyl Folate (Dhf) in the cytosol. Folylpolyglutamate Synthetase (Dhf) (EC 6.3.2.17), encoded by FPGS. PMID 10777604.
- 10-Formyltetrahydrofolate-[Glu](5) + ATP + L-Glutamate => 10-Formyltetrahydrofolate-[Glu](6) + H+ + ADP + Orthophosphate in the cytosol. Folylpolyglutamate Synthetase (10Fthf) (EC 6.3.2.17), encoded by FPGS. PMID 10777604.
- 10-Formyltetrahydrofolate-[Glu](6) + ATP + L-Glutamate => 10-Formyltetrahydrofolate-[Glu](7) + H+ + ADP + Orthophosphate in the cytosol. Folylpolyglutamate Synthetase (10Fthf) (EC 6.3.2.17), encoded by FPGS. PMID 10777604.
- 10-Formyltetrahydrofolate + ATP + 4 L-Glutamate => 10-Formyltetrahydrofolate-[Glu](5) + 3 H2O + H+ + ADP + Orthophosphate in the cytosol. Folylpolyglutamate Synthetase (10Fthf) (EC 6.3.2.17), encoded by FPGS. PMID 10777604.
- ATP + 4 L-Glutamate + 5,6,7,8-Tetrahydrofolate => 3 H2O + H+ + ADP + Orthophosphate + Pentaglutamyl Folate (Thf) in the cytosol. Folylpolyglutamate Synthetase (EC 6.3.2.17), encoded by FPGS. PMID 10777604.
- L-Glutamate + 5-Formyltetrahydrofolate => 5,6,7,8-Tetrahydrofolate + N-Formimidoyl-L-Glutamate in the cytosol. 5-Formyltetrahydrofolate:L-Glutamate N-Formiminotransferase (EC 2.1.2.5), encoded by FTCD.
- H+ + NADPH + 7,8-Dihydrofolate <=> NADP+ + 5,6,7,8-Tetrahydrofolate in the cytosol. Dihydrofolate Reductase (EC 1.5.1.3), encoded by DHFR. PMID 6504041.
- ATP + Formate + 5,6,7,8-Tetrahydrofolate => 10-Formyltetrahydrofolate + ADP + Orthophosphate in the cytosol. Formate-Tetrahydrofolate Ligase (EC 6.3.2.17), encoded by MTHFD1 or LOC286297.
- NADP+ + 5,10-Methylenetetrahydrofolate <=> NADPH + 5,10-Methenyltetrahydrofolate in the cytosol. Methylenetetrahydrofolate Dehydrogenase (NADP) (EC 1.5.1.5), encoded by MTHFD1 or MTHFR. PMID 2786332.
- NAD+ + 5,10-Methylenetetrahydrofolate <=> NADH + 5,10-Methenyltetrahydrofolate in the cytosol. Methylenetetrahydrofolate Dehydrogenase (NAD) (EC 1.5.1.5), encoded by MTHFD2P1 or MTHFD2L or MTHFD2. PMID 2786332.
- NADPH + Folate => NADP+ + 7,8-Dihydrofolate in the cytosol. Folate Reductase (EC 1.5.1.3), encoded by DHFR.
- H+ + NADH + 7,8-Dihydrofolate => NAD+ + 5,6,7,8-Tetrahydrofolate in the cytosol. 5, 6, 7, 8-Tetrahydrofolate:NAD+ Oxidoreductase (EC 1.5.1.3), encoded by DHFR. PMID 15153070, 1631094, 6882460.
- NAD+ + 7,8-Dihydrofolate <=> NADH + Folate in the cytosol. Dihydrofolate:NAD+ Oxidoreductase (EC 1.5.1.3), encoded by DHFR. PMID 15153070, 1631094, 6882460.
- 2 H+ + NADPH + 5,10-Methylenetetrahydrofolate => NADP+ + 5-Methyltetrahydrofolate in the cytosol. 5, 10-Methylenetetrahydrofolatereductase (NADPH) (EC 1.5.1.20), encoded by MTHFR. absorbed folate undergoes conversion to 5-methyl-THF within the enterocytes.
- NAD+ + 5-Methyltetrahydrofolate <=> 2 H+ + NADH + 5,10-Methylenetetrahydrofolate in the cytosol. 5-Methyltetrahydrofolate:NAD+ Oxidoreductase / Ec:1.5.1.20, encoded by MTHFR. PMID 1119805, 2383427.

Genes: DHFR, FPGS, ALDH1L1, ALDH1L2, MTHFD1L, MTHFD1, GGH, MTHFD2, AMT, MTHFS, MTHFR, MTHFD2P1, MTHFD2L, LOC286297, FTCD